# Tofimilast (INN/USAN)
KEGG drug D09020

Properties
  Formula: C18H21N5S
  Exact mass: 339.1518
  Mol weight: 339.46

Efficacy
  Antiasthmatic, Phosphodiesterase IV inhibitor

Targets
  PDE4

Pathways of the targets
  Purine metabolism (hsa00230)

Classification
  Target-based classification of drugs > Enzymes > Hydrolases (EC3) > Phosphodiesterases > PDE4

Comment
  Treatment of asthma and chronic obstructive disease

Cross-references
  CAS: 185954-27-2
  PubChem: 96025703
  LigandBox: D09020
